MNXR180949: rhodopsin retinyltransferase (spontaneous)

Reaction: 11-cis-retinal (MNXM1364166) = Rhodopsin (MNXM734358) + H2O (WATER)
Not balanced or not checked.
Compounds:
- 11-cis-retinal (MNXM1364166; chebi:16066), C20H28O, charge 0, SMILES CC1=C(/C=C/C(C)=C/C=C\C(C)=C\C=O)C(C)(C)CCC1
- Rhodopsin (MNXM734358; seedM:cpd11750), C20H28*, charge 0, SMILES [*]=C/C=C(C)/C=C\C=C(C)\C=C\C1=C(C)CCCC1(C)C
- H2O (WATER; mnx:WATER), H2O, charge 0, SMILES [H]O[H]

The same reaction in each source database:
- ModelSEED rxn35467 (rhodopsin retinyltransferase (spontaneous); R_RHODOPSINRT): 2 H+ + 11-cis-Retinal = H2O + Rhodopsin
